MIR6890 (Homo sapiens): relations recorded in Comparative Toxicogenomics Database

MIR6890 is affected by decabromodiphenyl ether [PMID 34166751].